# probable short-chain dehydrogenase (PA2142); also called yhxC

Organism: Pseudomonas aeruginosa PAO1
Location: Cytoplasmic
General function: metabolic process
Specific function: oxidoreductase activity

## Gene Ontology
Function: oxidoreductase activity
Process: metabolic process